Ligand: Serpina1d
Organism: Mus musculus
Protein name: Alpha-1-antitrypsin 1-4

Receptors in cell-cell communication lists:
- A0A0R4J0I9: listed by OmniPath ligrecextra; stimulation; PMID 8626456, 15131125
- Lrp1 (Prolow-density lipoprotein receptor-related protein 1): listed by LIANA mouse consensus